Organism: Homo sapiens
Source: DisGeNet, disease

Members (6):
ERCC2, ERCC3, GTF2E2, GTF2H5, MPLKIP, RNF113A

Category: Trichothiodystrophy Syndromes